Pathway: pyruvate fermentation to lactate
Organism: Bacillus caldotenax

Class: Fermentation

Sub-pathway: (S)-lactate from pyruvate
Step 1 of 1: L-lactate dehydrogenase, gene ldh, UniProt P10655, EC 1.1.1.27
  (S)-lactate + NAD(+) = pyruvate + NADH + H(+) [RHEA:23444]
  Regulation: Allosterically activated by fructose 1,6-bisphosphate (FBP).
  Location: Cytoplasm
  Function: Catalyzes the conversion of lactate to pyruvate.
  Evidence for the pathway: by sequence model
